Organism: Homo sapiens
Type: enzyme
EC: 3.1.4.-, 3.1.4.43
Location: Cell membrane; Cytoplasm; Cytoplasm; Multi-pass membrane protein; cytoskeleton
General function: Involved in glycerophosphodiester phosphodiesterase activity
Specific function: Has glycerophosphoinositol inositolphosphodiesterase activity and specifically hydrolyzes glycerophosphoinositol, with no activity for other substrates such as glycerophosphoinositol 4-phosphate, glycerophosphocholine, glycerophosphoethanolamine, and glycerophosphoserine. Accelerates the program of osteoblast differentiation and growth. May play a role in remodeling of the actin cytoskeleton (By similarity).
Domains: GDPD (PF03009)

## Associated metabolites
Glycerophosphoinositol; Water; Glycerol; myo-Inositol 6-phosphate; Glycerophosphoserine

## Gene Ontology
Biological process: lipid metabolic process; glycerol metabolic process
Cellular component: integral to membrane; cytoplasm; plasma membrane; cytoskeleton
Function: glycerophosphodiester phosphodiesterase activity; phosphoric diester hydrolase activity; phosphoric ester hydrolase activity; hydrolase activity; catalytic activity; hydrolase activity, acting on ester bonds
Molecular function: glycerophosphoinositol inositolphosphodiesterase activity; glycerophosphodiester phosphodiesterase activity; metal ion binding
Process: glycerol metabolic process; alditol metabolic process; polyol metabolic process; lipid metabolic process; alcohol metabolic process; small molecule metabolic process; primary metabolic process; metabolic process

## References
PMID 14702039, PMID 15489334, PMID 15772651, PMID 12975309, PMID 12933806

Protein: Glycerophosphoinositol inositolphosphodiesterase GDPD2 (gene GDPD2, UniProt Q9HCC8, HMDBP11530, locus Xq13.1); also called Glycerophosphodiester phosphodiesterase 3, Glycerophosphodiester phosphodiesterase domain-containing protein 2, Osteoblast differentiation promoting factor